Dentin dysplasia, type 1
Organism: Homo sapiens
Source: DisGeNet, disease

Members (4):
1. DSPP, SMOC2, SSUH2, VPS4B